juglone
Oryctolagus cuniculus, Comparative Toxicogenomics Database, MeSH C005134

Interactions in context:
- DHRS11 protein results in increased reduction of juglone (PMID 30926317)
